mercaptosteroid 6
Mus musculus, Comparative Toxicogenomics Database, MeSH C000600817

Mercaptosteroid 6 results in increased expression of mRNA:
- Adipoq, Dusp1, Errfi1, Fabp4, Pparg, Sgk1 (PMID 25851902)

Mercaptosteroid 6 results in decreased expression of mRNA:
- Dlk1, Mafa (PMID 25851902)

Interactions in context:
- mercaptosteroid 6 inhibits the reaction [Glucose results in increased secretion of INS1 protein] (PMID 25851902)

Effects on cell and tissue processes:
- [mercaptosteroid 6 co-treated with 1-Methyl-3-isobutylxanthine co-treated with INS protein] results in increased positive regulation of fat cell differentiation, in 3T3-L1 Cells (PMID 25851902)
- mercaptosteroid 6 results in decreased positive regulation of insulin secretion involved in cellular response to glucose stimulus, in Islets of Langerhans (PMID 25851902)
